Organism: Homo sapiens
Source: CORUM
Cell line: in vitro
Purification: chromatin immunoprecipitation assay
Reference: PMID 28475868

Subunits (2):
- NCOR2 (nuclear receptor corepressor 2): Nuclear receptor corepressor 2
- NR3C1 (nuclear receptor subfamily 3 group C member 1): Glucocorticoid receptor

Complex: HDAC3-NCOR2-NR3C1 complex
SUMOylation of the glucocorticoid receptor (NR3C1) is a prerequisite for the formation of a HDAC3-NCOR2-NR3C1 repressive complex.
Synonyms: HDAC3-SMRT-GR complex
Functions: nucleus; regulation of DNA-templated transcription; cellular response to glucocorticoid stimulus
Drugs: Using qRT-PCR experiments, it was shown that dexamethasone increases the repressive activity of the HDAC3-NCOR2-NR3C1 complex on the estrogen-activated transcriptome (PMID: 28475868).
